serotonin(out) + chloride(out) + Na(+)(out) = serotonin(in) + chloride(in) + Na(+)(in)
Rhea reaction RHEA:51196

Left side:
- serotonin [serotonin(1+)] (outside): CHEBI:350546; formula C10H13N2O, charge 1; SMILES [NH3+]CCc1c[nH]c2ccc(O)cc12
- chloride (outside): CHEBI:17996; formula Cl, charge -1; SMILES [Cl-]
- Na(+) [sodium(1+)] (outside): CHEBI:29101; formula Na, charge 1; SMILES [Na+]
Right side:
- serotonin [serotonin(1+)] (inside): CHEBI:350546; formula C10H13N2O, charge 1; SMILES [NH3+]CCc1c[nH]c2ccc(O)cc12
- chloride (inside): CHEBI:17996; formula Cl, charge -1; SMILES [Cl-]
- Na(+) [sodium(1+)] (inside): CHEBI:29101; formula Na, charge 1; SMILES [Na+]
Reaction SMILES (left to right): [NH3+]CCC1=CNC2=CC=C(O)C=C12.[Cl-].[Na+]>>[NH3+]CCC1=CNC2=CC=C(O)C=C12.[Cl-].[Na+]
Status: approved, transport across a membrane, chemically balanced.
Gene Ontology function: GO:0005335 serotonin:sodium:chloride symporter activity
Cross-references: Reactome R-HSA-444008.4

Literature: PMID:27540474, PMID:8987735, PMID:7076668
